Kinetic measurements of one enzymatic reaction
Pseudomonas mevalonii: hydroxymethylglutaryl-CoA reductase (EC 1.1.1.88), mvaA (P13702). Source: Pseudomonas mevalonii 3-hydroxy-3-methylglutaryl-CoA reductase. Characterization and chemical modification (PMID 2681185).
  - forward direction; rate law Michaelis-Menten; recombinant; pH 8.1, 37 °C; concentration(Mevaldate) 0 to 0.005 M, Vmax 5.483e-05 ± 8.333e-07 mol s^-1 g^-1, concentration(NAD+) 0.003 M, Km(Mevaldate) 0.00136 ± 3e-05 M, concentration(Coenzyme A) 0.001 M
  - forward direction; rate law Michaelis-Menten; recombinant; pH 8.1, 37 °C; concentration(Coenzyme A) 0.001 M, Vmax 5.483e-05 ± 8.333e-07 mol s^-1 g^-1, Km(NAD+) 0.00017 ± 2e-05 M, concentration(Mevaldate) 0.005 M, concentration(NAD+) 0 to 0.003 M
  - forward direction; rate law Michaelis-Menten; recombinant; pH 8.1, 37 °C; concentration(NAD+) 0.003 M, concentration(Mevaldate) 0.005 M, Vmax 5.483e-05 ± 8.333e-07 mol s^-1 g^-1, concentration(Coenzyme A) 0 to 0.001 M, Km(Coenzyme A) 0.0006 ± 0.0001 M
Pseudomonas mevalonii: hydroxymethylglutaryl-CoA reductase (EC 1.1.1.88), mvaA (P13702). Source: Purification and properties of 3-hydroxy-3-methylglutaryl coenzyme A reductase from Pseudomonas (PMID 4321764).
  - forward direction; pH 7.1, 30 °C; Km(NAD+) 6e-05 ± 1e-05 M, concentration(Mevaldate) 0 to 0.0057 M, Km(Mevaldate) 0.00061 ± 8e-05 M, concentration(NAD+) 0 to 0.00286 M, Km(Coenzyme A) 4.6e-05 ± 3e-06 M, concentration(Coenzyme A) 0 to 0.00057 M
  - forward direction; inhibited by 3-Hydroxy-3-methylglutarate; rate law Competitive inhibition; pH 7.1, 30 °C; Ki(3-Hydroxy-3-methylglutarate) 0.00132 M, concentration(Coenzyme A) 0.00057 M, concentration(3-Hydroxy-3-methylglutarate) 0 to 0.00286 M, concentration(Mevaldate) 0.00057 to 0.0057 M, concentration(NAD+) 0.00286 M

Reaction: NAD+ + Coenzyme A + Mevaldate <-> NADH + H+ + 3-Hydroxy-3-methylglutaryl-CoA (SABIO-RK)